Nylon Oligomer degradation pathway (EAWAG Biocatalysis/Biodegradation Database)

Nylon is a widely used synthetic polymer found in a variety of products, including carpeting, fabrics, electrical parts, and many other plastic applications. Total annual production is about 5.5 million tons worldwide. There are several variations of the polymer, the two most common being nylon 6 and nylon 6,6 (Wikipedia Nylon).
Nylon is not considered a hazardous chemical, although its accumulation in landfills renders it a desirable recyclable commodity. Some investigation is under way as to whether nylon dust causes respiratory illness in those exposed to it (Warheit et al., 2001). Furthermore, the synthesis of adipic acid, a chemical used in production of nylon-6,6, produces large emissions of nitrous oxide. Nitrous oxide has a stronger greenhouse effect than carbon dioxide (about 200 times), and is also thought to contribute to ozone layer degradation (Wikipedia Nitrous Oxide).
The initial step in the degradation of nylon involves the transport of the compound across the outer membrane of the cell. Nylon 6 exists as a polymer in excess of 100 units. A few different enzymes are known to degrade nylon oligomers via different mechanisms. The endo-type hydrolases can cleave the oligomer in the middle of the molecule, and the exo-type hydrolase can only remove 6-aminohexanoyl groups from the N-terminus. The endo-type 6-aminohexanote oligomer hydrolase can degrade oligomers up to 20 units. It degrades oligomers into various sizes depending on which amide bond is hydrolized (Kakudo et al., 1993). The nylon linear dimer hydrolase is exo-type and can slowly degrade oligomers up to 6 units (Negoro et al., 1983). Thus, the following pathway could start with the hexamer and follow a slightly different order of successive oligomer metabolites, depending on the enzyme.
6-Aminohexanoate hexamer
Pseudomonas sp. NK87
Flavobacterium sp. KI72

Reactions in order from the starting compound:
1. 6-aminohexanoate-dimer hydrolase (EC 3.5.1.46): 6-Aminohexanoate Hexamer + OH- => 6-Aminohexanoate + 6-Aminohexanoate Pentamer; rule bt0067: Lactam to Aminecarboxylate; reference: Negoro S, Taniguchi T, Kanaoka M, Kimura H, Okada H. J Bacteriol (1983) 155(1): 22-31.
2. 6-aminohexanoate-cyclic-dimer hydrolase (EC 3.5.2.12): 6-Aminohexanoate Cyclic Dimer + OH- => 6-Aminohexanoate Linear Dimer; reference: Kanagawa K, Negoro S, Takada N, Okada H. J Bacteriol (1989) 171(6): 3181-6.
3. 6-aminohexanoate-dimer hydrolase (EC 3.5.1.46): 6-Aminohexanoate Pentamer + OH- => 6-Aminohexanoate Tetramer + 6-Aminohexanoate; rule bt0067: Lactam to Aminecarboxylate; reference: Negoro S, Taniguchi T, Kanaoka M, Kimura H, Okada H. J Bacteriol (1983) 155(1): 22-31.
4. 6-aminohexanoate-dimer hydrolase (EC 3.5.1.46): 6-Aminohexanoate Linear Dimer + OH- => 6-Aminohexanoate; rule bt0067: Lactam to Aminecarboxylate; reference: Negoro S, Taniguchi T, Kanaoka M, Kimura H, Okada H. J Bacteriol (1983) 155(1): 22-31.
5. 6-aminohexanoate-dimer hydrolase (EC 3.5.1.46): 6-Aminohexanoate Tetramer + OH- => 6-Aminohexanoate + 6-Aminohexanoate Trimer; rule bt0067: Lactam to Aminecarboxylate; reference: Negoro S, Taniguchi T, Kanaoka M, Kimura H, Okada H. J Bacteriol (1983) 155(1): 22-31.
6. 6-aminohexanoate-dimer hydrolase (EC 3.5.1.46): 6-Aminohexanoate Trimer + OH- => 6-Aminohexanoate Linear Dimer + 6-Aminohexanoate; rule bt0067: Lactam to Aminecarboxylate; reference: Negoro S, Taniguchi T, Kanaoka M, Kimura H, Okada H. J Bacteriol (1983) 155(1): 22-31.

Text map:
             |
             |  6-aminohexanoate-
             |  dimer hydrolase
             |
             v
 6-Aminohexanoate pentamer                6-Aminohexanoate cyclic dimer
             |                              Pseudomonas syringae PSPTO4526
             |                               Burkholderia mallei  BMA2839
             |  6-aminohexanoate-             Mesorhizobium loti mlr4825
             |  dimer hydrolase            Bradyrhizobium japonicum blr7282
             |                        Rhodopseudomonas palustris CGA009: RPA2974
             v                        Rhodopseudomonas palustris CGA009: RPA3959
 6-Aminohexanoate tetramer                   Caulobacter crescentus CC1323
             |                             Silicibacter pomeroyi SPO2527
             |                          Bacillus licheniformis DSM13: BLi00325
             |  6-aminohexanoate-           Streptococcus mutans SMU.1218
             |  dimer hydrolase     Mycobacterium avium paratuberculosis MAP0581c
             |                                Nocardia farcinica nfa18760
             v                                Nocardia farcinica nfa28320
 6-Aminohexanoate trimer             Streptomyces coelicolor SCO7601 SC7H9.13C
             |                                             |
             |  6-aminohexanoate-                          |   6-aminohexanoate-
             |  dimer hydrolase                            |   cyclic dimer hydrolase
             |                                             |
             v                                             |
     6-Aminohexanoate           <--------------------------+
       linear dimer
             |
             | 6-aminohexanoate-
             | dimer hydrolase
             |
             v
    6-Aminohexanoate
             |
             |
             |
             |
             v
          to the
    Caprolactam Pathway